psychosine sulfotransferase
Rhea reaction RHEA:14137

Enzyme classification: EC 2.8.2.13, psychosine sulfotransferase
Equation: beta-D-galactosyl-(1<->1)-sphing-4-enine + 3'-phosphoadenylyl sulfate = 6-O-sulfo-beta-D-galactosyl-(1<->1)-sphing-4-enine + adenosine 3',5'-bisphosphate + H(+)
Participants:
- beta-D-galactosyl-(1<->1)-sphing-4-enine [psychosine(1+)]: CHEBI:57934; formula C24H48NO7, charge 1; SMILES CCCCCCCCCCCCC/C=C/[C@@H](O)[C@@H]([NH3+])CO[C@@H]1O[C@H](CO)[C@H](O)[C@H](O)[C@H]1O
- 3'-phosphoadenylyl sulfate [3'-phosphonato-5'-adenylyl sulfate(4−)]: CHEBI:58339; formula C10H11N5O13P2S, charge -4; SMILES Nc1ncnc2c1ncn2[C@@H]1O[C@H](COP(=O)([O-])OS(=O)(=O)[O-])[C@@H](OP(=O)([O-])[O-])[C@H]1O
- 6-O-sulfo-beta-D-galactosyl-(1<->1)-sphing-4-enine [psychosine sulfate zwitterion]: CHEBI:58170; formula C24H47NO10S, charge 0; SMILES CCCCCCCCCCCCC/C=C/[C@@H](O)[C@@H]([NH3+])CO[C@@H]1O[C@H](COS(=O)(=O)[O-])[C@H](O)[C@H](O)[C@H]1O
- adenosine 3',5'-bisphosphate [adenosine 3',5'-bismonophosphate(4−)]: CHEBI:58343; formula C10H11N5O10P2, charge -4; SMILES Nc1ncnc2c1ncn2[C@@H]1O[C@H](COP(=O)([O-])[O-])[C@@H](OP(=O)([O-])[O-])[C@H]1O
- H(+) [hydron]: CHEBI:15378; formula H, charge 1; SMILES [H+]
Reaction SMILES (left to right): CCCCCCCCCCCCC/C=C/[C@@H](O)[C@@H]([NH3+])CO[C@@H]1O[C@H](CO)[C@H](O)[C@H](O)[C@H]1O.NC1=NC=NC2=C1N=CN2[C@@H]1O[C@H](COP(=O)([O-])OS(=O)(=O)[O-])[C@@H](OP(=O)([O-])[O-])[C@H]1O>>CCCCCCCCCCCCC/C=C/[C@@H](O)[C@@H]([NH3+])CO[C@@H]1O[C@H](COS(=O)(=O)[O-])[C@H](O)[C@H](O)[C@H]1O.NC1=NC=NC2=C1N=CN2[C@@H]1O[C@H](COP(=O)([O-])[O-])[C@@H](OP(=O)([O-])[O-])[C@H]1O.[H+]
Status: approved, chemically balanced.
Gene Ontology function: GO:0050226 psychosine sulfotransferase activity
Cross-references: MetaCyc PSYCHOSINE-SULFOTRANSFERASE-RXN; KEGG R03700

Literature: PMID:5042474
